Neuroendocrine Evolution and drug resistance mechanism of prostate cancer
Long noncoding RNA mediates enzalutamide resistance and transformation in neuroendocrine prostate cancer. Zhe Zhu, et al. Front Oncol. 2024;14(NA). PMC11625809, F1

Neuroendocrine Evolution and drug resistance mechanism of prostate cancer. Evolution of NEPC. On the one hand, under the pressure of endocrine therapy, adenocarcinoma cells with reduced or no AR expression undergo neuroendocrine transformation; on the other hand, neuroendocrine cells in the prostate gland that share a common origin with basal and official cells progress directly to NEPC. Among them, lncRNAs can participate in the transformation of prostate cancer to NEPC by regulating the NED process; lnc RNAs can also mediate the resistance process of enzalutamide through the epigenetic pathway, the AR pathway, and related non-AR pathways. AR, androgen receptor; ADT, androgen deprivation therapy; NED, neuroendocrine differentiation; CRPC, castration-resistant prostate cancer; NEPC, neuroendocrine prostate cancer; lncRNAs, Long noncoding RNAs

Candidate Homo sapiens genes, from OCR of the figure and alias matching: AR, NXTAR, HOTAIR, TTTY15, PCBP1-AS1, PTTG3P, H19, LINC00844, LINC00689, MALAT1, SNHG4, LINC00261
